EC 4.99.1.9: coproporphyrin ferrochelatase

Class: Lyases (EC 4.-.-.-) > Other lyases (EC 4.99.-.-) > Other lyases (EC 4.99.1.-)
Reaction catalysed:
- Fe-coproporphyrin III + 2 H(+) = coproporphyrin III + Fe(2+)
Rhea reactions: Fe-coproporphyrin III + 2 H(+) = coproporphyrin III + Fe(2+) (RHEA:49572)
Comments:
- The enzyme, present in Gram-positive bacteria, participates in heme biosynthesis.
- It can also catalyze the reaction of EC 4.99.1.1 at a much lower level.
Cofactors recorded on its proteins: [2Fe-2S] cluster (3), Fe-coproporphyrin III (1)
Pathways recorded on its proteins:
- Porphyrin-containing compound metabolism; protoheme biosynthesis (87)

Swiss-Prot proteins (87 in 82 organisms):
- Anoxybacillus flavithermus (strain DSM 21510 / WK1): cpfC (B7GF12)
- Bacillus anthracis: cpfC1 (Q81U22), cpfC2 (Q81TU9)
- Bacillus cereus (strain ATCC 10987 / NRS 248): cpfC1 (Q73C98), cpfC2 (Q73C08)
- Bacillus cereus (strain ATCC 14579 / DSM 31 / CCUG 7414 / JCM 2152 / NBRC 15305 / NCIMB 9373 / NCTC 2599 / NRRL B-3711): cpfC1 (Q81GW5), cpfC2 (Q81GN7)
- Bacillus cereus (strain ZK / E33L): cpfC1 (Q63ES4), cpfC2 (Q63EK7)
- Bacillus mycoides (strain KBAB4) (Bacillus weihenstephanensis): cpfC (A9VI99)
- Bacillus pumilus (strain SAFR-032): cpfC (A8FBM6)
- Bacillus subtilis (strain 168): cpfC (P32396)
- Bacillus thuringiensis subsp. konkukian (strain 97-27): cpfC1 (Q6HM97), cpfC2 (Q6HM28)
- Corynebacterium diphtheriae (strain ATCC 700971 / NCTC 13129 / Biotype gravis): cpfC (Q6NH66)
- Corynebacterium efficiens (strain DSM 44549 / YS-314 / AJ 12310 / JCM 11189 / NBRC 100395): cpfC (Q8FTB1)
- Corynebacterium glutamicum (strain ATCC 13032 / DSM 20300 / JCM 1318 / BCRC 11384 / CCUG 27702 / LMG 3730 / NBRC 12168 / NCIMB 10025 / NRRL B-2784 / 534): cpfC (Q8NQA1)
- Corynebacterium glutamicum (strain R): cpfC (A4QEC1)
- Cutibacterium acnes (strain DSM 16379 / KPA171202) (Propionibacterium acnes): PPA0308 (P0DTW0)
- Enterococcus faecalis (strain ATCC 700802 / V583): cpfC (Q833G5)
- Frankia alni (strain DSM 45986 / CECT 9034 / ACN14a): cpfC (Q0RH75)
- Geobacillus kaustophilus (strain HTA426): cpfC (Q5L283)
- Geobacillus sp. (strain WCH70): cpfC (C5D6M6)
- Geobacillus thermodenitrificans (strain NG80-2): cpfC (A4IKU8)
- Halalkalibacterium halodurans (strain ATCC BAA-125 / DSM 18197 / FERM 7344 / JCM 9153 / C-125) (Bacillus halodurans): cpfC (Q9KDK9)
- Lacticaseibacillus casei (strain BL23) (Lactobacillus casei): cpfC (B3W963)
- Lacticaseibacillus paracasei (strain ATCC 334 / BCRC 17002 / CCUG 31169 / CIP 107868 / KCTC 3260 / NRRL B-441) (Lactobacillus paracasei): cpfC (Q036X3)
- Lactiplantibacillus plantarum (strain ATCC BAA-793 / NCIMB 8826 / WCFS1) (Lactobacillus plantarum): cpfC (Q88XC3)
- Lactococcus lactis subsp. cremoris (strain MG1363): cpfC (A2RJS3)
- Lactococcus lactis subsp. cremoris (strain SK11): cpfC (Q02Y14)
- Lactococcus lactis subsp. lactis (strain IL1403) (Streptococcus lactis): cpfC (Q9CFB4)
- Leifsonia xyli subsp. xyli (strain CTCB07): cpfC (Q6AHF2)
- Leuconostoc mesenteroides subsp. mesenteroides (strain ATCC 8293 / DSM 20343 / BCRC 11652 / CCM 1803 / JCM 6124 / NCDO 523 / NBRC 100496 / NCIMB 8023 / NCTC 12954 / NRRL B-1118 / 37Y): cpfC (Q03Z41)
- Limosilactobacillus reuteri (strain DSM 20016) (Lactobacillus reuteri): cpfC (A5VLS3)
- Limosilactobacillus reuteri subsp. reuteri (strain JCM 1112) (Lactobacillus reuteri): cpfC (B2G944)
- Listeria innocua serovar 6a (strain ATCC BAA-680 / CLIP 11262): cpfC (Q929G2)
- Listeria monocytogenes serotype 4b (strain F2365): cpfC (Q71XF4)
- Listeria monocytogenes serovar 1/2a (strain ATCC BAA-679 / EGD-e): cpfC (Q8Y565)
- Mycobacterium avium (strain 104): cpfC (A0QHT7)
- Mycobacterium bovis (strain ATCC BAA-935 / AF2122/97): cpfC (P0A577)
- Mycobacterium bovis (strain BCG / Pasteur 1173P2): cpfC (A1KIS5)
- Mycobacterium bovis (strain BCG / Tokyo 172 / ATCC 35737 / TMC 1019): cpfC (C1AND1)
- Mycobacterium leprae (strain Br4923): cpfC (B8ZS79)
- Mycobacterium leprae (strain TN): cpfC (Q9CBM2)
- Mycobacterium marinum (strain ATCC BAA-535 / M): cpfC (B2HPD6)
- Mycobacterium sp. (strain JLS): cpfC (A3PZF2)
- Mycobacterium sp. (strain KMS): cpfC (A1UFU2)
- Mycobacterium sp. (strain MCS): cpfC (Q1B968)
- Mycobacterium tuberculosis (strain ATCC 25177 / H37Ra): cpfC (A5U2I9)
- Mycobacterium tuberculosis (strain ATCC 25618 / H37Rv): cpfC (P9WNE3)
- Mycobacterium tuberculosis (strain CDC 1551 / Oshkosh): cpfC (P9WNE2)
- Mycobacterium ulcerans (strain Agy99): cpfC (A0PNU6)
- Mycobacteroides abscessus (strain ATCC 19977 / DSM 44196 / CCUG 20993 / CIP 104536 / JCM 13569 / NCTC 13031 / TMC 1543 / L948) (Mycobacterium abscessus): cpfC (B1MC29)
- Mycolicibacterium gilvum (strain PYR-GCK) (Mycobacterium gilvum (strain PYR-GCK)): cpfC (A4T9I1)
- Mycolicibacterium paratuberculosis (strain ATCC BAA-968 / K-10) (Mycobacterium paratuberculosis): cpfC (Q740Y1)
- Mycolicibacterium smegmatis (strain ATCC 700084 / mc(2)155) (Mycobacterium smegmatis): cpfC (A0QX29)
- Mycolicibacterium vanbaalenii (strain DSM 7251 / JCM 13017 / BCRC 16820 / KCTC 9966 / NRRL B-24157 / PYR-1) (Mycobacterium vanbaalenii): cpfC (A1T8R1)
- Nocardia farcinica (strain IFM 10152): cpfC (Q5YU18)
- Oceanobacillus iheyensis (strain DSM 14371 / CIP 107618 / JCM 11309 / KCTC 3954 / HTE831): cpfC (Q8ERX9)
- Propionibacterium freudenreichii subsp. freudenreichii: cpfC (P72183)
- Shouchella clausii (strain KSM-K16) (Alkalihalobacillus clausii): cpfC (Q5WHT1)
- Staphylococcus aureus (strain COL): cpfC (Q5HEU3)
- Staphylococcus aureus (strain MRSA252): cpfC (Q6GFM4)
- Staphylococcus aureus (strain MSSA476): cpfC (Q6G8A3)
- Staphylococcus aureus (strain MW2): cpfC (P64126)
- Staphylococcus aureus (strain Mu50 / ATCC 700699): cpfC (P64124)
- Staphylococcus aureus (strain N315): cpfC (P64125)
- Staphylococcus aureus (strain NCTC 8325 / PS 47): cpfC (Q2FXA4)
- Staphylococcus epidermidis (strain ATCC 12228 / FDA PCI 1200): cpfC (Q8CNS1)
- Staphylococcus epidermidis (strain ATCC 35984 / DSM 28319 / BCRC 17069 / CCUG 31568 / BM 3577 / RP62A): cpfC (Q5HNA5)
- Staphylococcus saprophyticus subsp. saprophyticus (strain ATCC 15305 / DSM 20229 / NCIMB 8711 / NCTC 7292 / S-41): cpfC (Q49YM6)
- Streptococcus mutans serotype c (strain ATCC 700610 / UA159): cpfC (Q8CWW4)
- Streptococcus pneumoniae (strain 70585): cpfC (C1C6Y5)
- Streptococcus pneumoniae (strain ATCC 700669 / Spain 23F-1): cpfC (B8ZPG2)
- Streptococcus pneumoniae (strain ATCC BAA-255 / R6): cpfC (Q8DQ04)
- Streptococcus pneumoniae (strain CGSP14): cpfC (B2IPG3)
- Streptococcus pneumoniae (strain Hungary19A-6): cpfC (B1IBG8)
- Streptococcus pneumoniae (strain JJA): cpfC (C1CE03)
- Streptococcus pneumoniae (strain Taiwan19F-14): cpfC (C1CRD1)
- Streptococcus pneumoniae serotype 2 (strain D39 / NCTC 7466): cpfC (Q04KS4)
- Streptococcus pneumoniae serotype 4 (strain ATCC BAA-334 / TIGR4): cpfC (Q97R30)
- Streptomyces avermitilis (strain ATCC 31267 / DSM 46492 / JCM 5070 / NBRC 14893 / NCIMB 12804 / NRRL 8165 / MA-4680): cpfC (Q82KJ6)
- Streptomyces coelicolor (strain ATCC BAA-471 / A3(2) / M145): cpfC (O50533)
- Streptomyces griseus subsp. griseus (strain JCM 4626 / CBS 651.72 / NBRC 13350 / KCC S-0626 / ISP 5235): cpfC (B1VXN6)
- Symbiobacterium thermophilum (strain DSM 24528 / JCM 14929 / IAM 14863 / T): cpfC (Q67T48)
- Tropheryma whipplei (strain TW08/27) (Whipple's bacillus): cpfC (Q83H94)
- Tropheryma whipplei (strain Twist) (Whipple's bacillus): cpfC (Q83FJ2)
